Pathway figure: N-linked glycosylation in the ER
Paper: Characterizing the selectivity of ER α-glucosidase inhibitors. Sarah O’Keefe, et al. Glycobiology. 2019 Jul;29(7):530-542. PMC6583763, Fig. 1
Possible Homo sapiens genes, matched automatically to the figure's text: EDEM2, EDEM3, STT3B, RPN1, STT3A

Caption: N-linked glycosylation in the ER. The multimeric oligosaccharyltransferase (OST) complex facilitates transfer of a lipid-linked glycan chain (G3M9GlcNAc2-) to suitable asparagine residues (N-X-S/T) of newly synthesized polypeptides via the STT3A/B catalytic subunit. (A) In the co-translational pathway, preassembled glycan chains are covalently attached to the growing nascent chain (via STT3A) as it emerges from the luminal side of the ER translocon (cf. ). (B) In the strictly post-translational pathway completed precursor proteins transit the Sec61 translocon and are N-glycosylated during or after complete translocation into the ER lumen (via STT3B). Once attached to the polypeptide chain, N-glycans (G3M9) undergo a series of trimming reactions in the ER lumen (C) catalyzed by α-glycosidase enzymes which sequentially remove glucose and mannose residues. In the first instance, cleavage of the terminal α-1,2-glucose residue by α-glucosidase I (α-Glu I) liberates a di-glucosylated N-glycan (G2M9) which associates with a membrane-bound lectin called malectin whilst the polypeptide associates with the OST subunit ribophorin I (Rpn1) (). Following malectin-association, α-glucosidase II (α-Glu II) sequentially removes the two inner α-1,3-glucose residues. After the first cleavage by α-Glu II, resultant mono-glucosylated N-glycans (G1M9) are recognized by the ER luminal chaperones calreticulin (CRT) and calnexin (CNX) (not shown for simplicity), each in complex with the co-chaperone ERp57 () which helps prevent aggregation and aids in polypeptide folding. The second cleavage by α-Glu II removes the innermost glucose residue generating an N-glycan comprised only of mannose residues (M9). Removal of this final glucose residue precludes further N-glycan-mediated binding to the CNX/CRT complexes but selective re-glucosylation by UDP-Glc:glycoprotein glucosyltransferase (UGGT) regenerates a G1M9 glycoform capable of rebinding CNX/CRT. Whilst exit from the CNX-CRT cycle is not fully understood, ER α-mannosidase I (ER Man I) removes a mannose residue (M8B) and, if the polypeptide has reached its native conformation, glycoproteins bearing M8B N-glycans are exported from the ER (which may be assisted by the lectin ERGIC-53) and progress through the secretory pathway. Terminally misfolded proteins, however, remain in the ER and are processed further by ER Man I and ER degradation-enhancing mannosidase-like proteins (EDEMs) (); i) ER Man I and/or EDEM2 recognize terminally misfolded proteins and trim a mannose residue to yield a M8B glycoform, ii) further mannose trimming of M8B by EDEMI together with EDEM3 and/or ER Man I generates M7, M6 and M5 N-glycans. Glycoproteins bearing these extensively trimmed N-glycans (assisted by the lectin OS9) are then targeted for ER-associated degradation (ERAD) (). Monosaccharide symbols follow the SNFG (Symbol Nomenclature for Glycans) system ().
